Text mining of the figure suggests these Homo sapiens genes: CISH, IL2RA, IRF1, JUNB, BCL2L1, PIAS1, TNF, PTGER2, SOCS3, SMAD7, SOCS2

Caption: Ingenuity Pathway Analysis of the top overlapping networks in chronic beryllium disease and sarcoidosis. The network is displayed graphically as nodes (genes/gene products) and edges (biological relationship between nodes). The node colour intensity indicates the fold change expression of genes (red representing upregulation).
Paper: Beryllium-induced lung disease exhibits expression profiles similar to sarcoidosis. Li Li, et al. Eur Respir J. ;47(6):1797-1808. PMC5134922, F4
Pathway figure: Ingenuity Pathway Analysis of the top overlapping networks in chronic beryllium disease and sarcoidosis
